One subsystem of Ponce-de-Léon2013 - Genome scale metabolic model for Blattabacterium cuenoti (iMP240) (BioModels MODEL1311070000), a genome-scale metabolic model of Blattabacterium cuenoti: 47 reactions and 22 genes.

reaction | equation | compartment | EC | gene rule | PMID
glucosamine-1-phosphate N-acetyltransferase | Acetyl-CoA_C23H34N7O17P3S + D-Glucosamine 1-phosphate_C6H13NO8P -> N-Acetyl-D-glucosamine 1-phosphate_C8H14NO9P + Coenzyme A_C21H32N7O16P3S + H+_H | cytosol | 2.3.1.157 | BLBBGE_605 | -
UDP-N-acetylglucosamine diphosphorylase | N-Acetyl-D-glucosamine 1-phosphate_C8H14NO9P + H+_H + UTP_C9H11N2O15P3 -> Diphosphate_HO7P2 + UDP-N-acetyl-D-glucosamine_C17H25N3O17P2 | cytosol | 2.7.7.23 | BLBBGE_605 | -
UDP-N-acetylglucosamine 1-carboxyvinyltransferase | Phosphoenolpyruvate_C3H2O6P + UDP-N-acetyl-D-glucosamine_C17H25N3O17P2 -> Phosphate_HO4P + UDP-N-acetyl-3-O-(1-carboxyvinyl)-D-glucosamine_C20H26N3O19P2 | cytosol | 2.5.1.7 | BLBBGE_135 | -
UDP-N-acetylenolpyruvoylglucosamine reductase | H+_H + Nicotinamide adenine dinucleotide phosphate - reduced_C21H26N7O17P3 + UDP-N-acetyl-3-O-(1-carboxyvinyl)-D-glucosamine_C20H26N3O19P2 -> Nicotinamide adenine dinucleotide phosphate_C21H25N7O17P3 + UDP-N-acetylmuramate_C20H28N3O19P2 | cytosol | 1.1.1.158 | BLBBGE_376 | -
UDP-N-acetylmuramoyl-L-alanine synthetase | L-Alanine_C3H7NO2 + ATP_C10H12N5O13P3 + UDP-N-acetylmuramate_C20H28N3O19P2 -> ADP_C10H12N5O10P2 + H+_H + Phosphate_HO4P + UDP-N-acetylmuramoyl-L-alanine_C23H33N4O20P2 | cytosol | 6.3.2.8 | BLBBGE_385 | -
enoyl-[acyl-carrier-protein] reductase (NADH) (n-C4:0) | But-2-enoyl-[acyl-carrier protein]_C15H25N2O8PRS + H+_H + Nicotinamide adenine dinucleotide - reduced_C21H27N7O14P2 -> Butyryl-ACP (n-C4:0ACP)_C15H27N2O8PRS + Nicotinamide adenine dinucleotide_C21H26N7O14P2 | cytosol | 1.3.1.9 | BLBBGE_346 | -
3-oxoacyl-[acyl-carrier-protein] synthase (n-C6:0) | Butyryl-ACP (n-C4:0ACP)_C15H27N2O8PRS + H+_H + Malonyl-[acyl-carrier protein]_C14H22N2O10PRS -> 3-Oxohexanoyl-[acyl-carrier protein]_C17H29N2O9PRS + acyl carrier protein_C11H21N2O7PRS + CO2_CO2 | cytosol | 2.3.1.41 | BLBBGE_057 and BLBBGE_079 | -
3-oxoacyl-[acyl-carrier-protein] reductase (n-C6:0) | 3-Oxohexanoyl-[acyl-carrier protein]_C17H29N2O9PRS + H+_H + Nicotinamide adenine dinucleotide phosphate - reduced_C21H26N7O17P3 <-> (R)-3-Hydroxyhexanoyl-[acyl-carrier protein]_C17H31N2O9PRS + Nicotinamide adenine dinucleotide phosphate_C21H25N7O17P3 | cytosol | 1.1.1.100 | BLBBGE_057 | -
3-hydroxyacyl-[acyl-carrier-protein] dehydratase (n-C6:0) | (R)-3-Hydroxyhexanoyl-[acyl-carrier protein]_C17H31N2O9PRS -> H2O_H2O + trans-Hex-2-enoyl-[acyl-carrier protein]_C17H29N2O8PRS | cytosol | 4.2.1.59 | BLBBGE_037 | -
undecaprenyl-diphosphatase | H2O_H2O + Undecaprenyl diphosphate_C55H89O7P2 -> H+_H + Phosphate_HO4P + Undecaprenyl phosphate_C55H89O4P | cytosol | 3.6.1.27 | BLBBGE_362 | -
enoyl-[acyl-carrier-protein] reductase (NADH) (n-C6:0) | H+_H + Nicotinamide adenine dinucleotide - reduced_C21H27N7O14P2 + trans-Hex-2-enoyl-[acyl-carrier protein]_C17H29N2O8PRS -> Hexanoyl-ACP (n-C6:0ACP)_C17H31N2O8PRS + Nicotinamide adenine dinucleotide_C21H26N7O14P2 | cytosol | 1.3.1.9 | BLBBGE_346 | -
3-oxoacyl-[acyl-carrier-protein] synthase (n-C8:0) | H+_H + Hexanoyl-ACP (n-C6:0ACP)_C17H31N2O8PRS + Malonyl-[acyl-carrier protein]_C14H22N2O10PRS -> 3-Oxooctanoyl-[acyl-carrier protein]_C19H33N2O9PRS + acyl carrier protein_C11H21N2O7PRS + CO2_CO2 | cytosol | 2.3.1.41 | BLBBGE_057 and BLBBGE_079 | -
3-oxoacyl-[acyl-carrier-protein] reductase (n-C8:0) | 3-Oxooctanoyl-[acyl-carrier protein]_C19H33N2O9PRS + H+_H + Nicotinamide adenine dinucleotide phosphate - reduced_C21H26N7O17P3 <-> (R)-3-Hydroxyoctanoyl-[acyl-carrier protein]_C19H35N2O9PRS + Nicotinamide adenine dinucleotide phosphate_C21H25N7O17P3 | cytosol | 1.1.1.100 | BLBBGE_057 | -
3-hydroxyacyl-[acyl-carrier-protein] dehydratase (n-C8:0) | (R)-3-Hydroxyoctanoyl-[acyl-carrier protein]_C19H35N2O9PRS -> H2O_H2O + trans-Oct-2-enoyl-[acyl-carrier protein]_C19H33N2O8PRS | cytosol | 4.2.1.59 | BLBBGE_037 | -
enoyl-[acyl-carrier-protein] reductase (NADH) (n-C8:0) | H+_H + Nicotinamide adenine dinucleotide - reduced_C21H27N7O14P2 + trans-Oct-2-enoyl-[acyl-carrier protein]_C19H33N2O8PRS -> Nicotinamide adenine dinucleotide_C21H26N7O14P2 + Octanoyl-ACP (n-C8:0ACP)_C19H35N2O8PRS | cytosol | 1.3.1.9 | BLBBGE_346 | -
3-oxoacyl-[acyl-carrier-protein] synthase (n-C10:0) | H+_H + Malonyl-[acyl-carrier protein]_C14H22N2O10PRS + Octanoyl-ACP (n-C8:0ACP)_C19H35N2O8PRS -> 3-Oxodecanoyl-[acyl-carrier protein]_C21H37N2O9PRS + acyl carrier protein_C11H21N2O7PRS + CO2_CO2 | cytosol | 2.3.1.41 | BLBBGE_057 and BLBBGE_079 | -
3-oxoacyl-[acyl-carrier-protein] reductase (n-C10:0) | 3-Oxodecanoyl-[acyl-carrier protein]_C21H37N2O9PRS + H+_H + Nicotinamide adenine dinucleotide phosphate - reduced_C21H26N7O17P3 <-> (R)-3-Hydroxydecanoyl-[acyl-carrier protein]_C21H39N2O9PRS + Nicotinamide adenine dinucleotide phosphate_C21H25N7O17P3 | cytosol | 1.1.1.100 | BLBBGE_057 | -
3-hydroxyacyl-[acyl-carrier-protein] dehydratase (n-C10:0) | (R)-3-Hydroxydecanoyl-[acyl-carrier protein]_C21H39N2O9PRS -> H2O_H2O + trans-Dec-2-enoyl-[acyl-carrier protein]_C21H37N2O8PRS | cytosol | 4.2.1.59 | BLBBGE_037 | -
enoyl-[acyl-carrier-protein] reductase (NADH) (n-C10:0) | H+_H + Nicotinamide adenine dinucleotide - reduced_C21H27N7O14P2 + trans-Dec-2-enoyl-[acyl-carrier protein]_C21H37N2O8PRS -> Decanoyl-ACP (n-C10:0ACP)_C21H39N2O8PRS + Nicotinamide adenine dinucleotide_C21H26N7O14P2 | cytosol | 1.3.1.9 | BLBBGE_346 | -
3-oxoacyl-[acyl-carrier-protein] synthase (n-C12:0) | Decanoyl-ACP (n-C10:0ACP)_C21H39N2O8PRS + H+_H + Malonyl-[acyl-carrier protein]_C14H22N2O10PRS -> 3-Oxododecanoyl-[acyl-carrier protein]_C23H41N2O9PRS + acyl carrier protein_C11H21N2O7PRS + CO2_CO2 | cytosol | 2.3.1.41 | BLBBGE_057 and BLBBGE_079 | -
3-oxoacyl-[acyl-carrier-protein] reductase (n-C12:0) | 3-Oxododecanoyl-[acyl-carrier protein]_C23H41N2O9PRS + H+_H + Nicotinamide adenine dinucleotide phosphate - reduced_C21H26N7O17P3 <-> (R)-3-Hydroxydodecanoyl-[acyl-carrier protein]_C23H43N2O9PRS + Nicotinamide adenine dinucleotide phosphate_C21H25N7O17P3 | cytosol | 1.1.1.100 | BLBBGE_057 | -
3-hydroxyacyl-[acyl-carrier-protein] dehydratase (n-C12:0) | (R)-3-Hydroxydodecanoyl-[acyl-carrier protein]_C23H43N2O9PRS -> H2O_H2O + trans-Dodec-2-enoyl-[acyl-carrier protein]_C23H41N2O8PRS | cytosol | 4.2.1.59 | BLBBGE_037 | -
enoyl-[acyl-carrier-protein] reductase (NADH) (n-C12:0) | H+_H + Nicotinamide adenine dinucleotide - reduced_C21H27N7O14P2 + trans-Dodec-2-enoyl-[acyl-carrier protein]_C23H41N2O8PRS -> Dodecanoyl-ACP (n-C12:0ACP)_C23H43N2O8PRS + Nicotinamide adenine dinucleotide_C21H26N7O14P2 | cytosol | 1.3.1.9 | BLBBGE_346 | -
3-oxoacyl-[acyl-carrier-protein] synthase (n-C14:0) | Dodecanoyl-ACP (n-C12:0ACP)_C23H43N2O8PRS + H+_H + Malonyl-[acyl-carrier protein]_C14H22N2O10PRS -> 3-Oxotetradecanoyl-[acyl-carrier protein]_C25H45N2O9PRS + acyl carrier protein_C11H21N2O7PRS + CO2_CO2 | cytosol | 2.3.1.41 | BLBBGE_057 and BLBBGE_079 | -
3-oxoacyl-[acyl-carrier-protein] reductase (n-C14:0) | 3-Oxotetradecanoyl-[acyl-carrier protein]_C25H45N2O9PRS + H+_H + Nicotinamide adenine dinucleotide phosphate - reduced_C21H26N7O17P3 <-> (R)-3-Hydroxytetradecanoyl-[acyl-carrier protein]_C25H47N2O9PRS + Nicotinamide adenine dinucleotide phosphate_C21H25N7O17P3 | cytosol | 1.1.1.100 | BLBBGE_057 | -
3-hydroxyacyl-[acyl-carrier-protein] dehydratase (n-C14:0) | (R)-3-Hydroxytetradecanoyl-[acyl-carrier protein]_C25H47N2O9PRS -> H2O_H2O + trans-Tetradec-2-enoyl-[acyl-carrier protein]_C25H45N2O8PRS | cytosol | 4.2.1.59 | BLBBGE_037 | -
enoyl-[acyl-carrier-protein] reductase (NADH) (n-C14:0) | H+_H + Nicotinamide adenine dinucleotide - reduced_C21H27N7O14P2 + trans-Tetradec-2-enoyl-[acyl-carrier protein]_C25H45N2O8PRS -> Myristoyl-ACP (n-C14:0ACP)_C25H47N2O8PRS + Nicotinamide adenine dinucleotide_C21H26N7O14P2 | cytosol | 1.3.1.9 | BLBBGE_346 | -
3-oxoacyl-[acyl-carrier-protein] synthase (n-C16:0) | H+_H + Malonyl-[acyl-carrier protein]_C14H22N2O10PRS + Myristoyl-ACP (n-C14:0ACP)_C25H47N2O8PRS -> 3-Oxohexadecanoyl-[acyl-carrier protein]_C27H49N2O9PRS + acyl carrier protein_C11H21N2O7PRS + CO2_CO2 | cytosol | 2.3.1.41 | BLBBGE_057 and BLBBGE_079 | -
3-oxoacyl-[acyl-carrier-protein] reductase (n-C16:0) | 3-Oxohexadecanoyl-[acyl-carrier protein]_C27H49N2O9PRS + H+_H + Nicotinamide adenine dinucleotide phosphate - reduced_C21H26N7O17P3 <-> R-3-hydroxypalmitoyl-[acyl-carrier protein]_C27H51N2O9PRS + Nicotinamide adenine dinucleotide phosphate_C21H25N7O17P3 | cytosol | 1.1.1.100 | BLBBGE_057 | -
3-hydroxyacyl-[acyl-carrier-protein] dehydratase (n-C16:0) | R-3-hydroxypalmitoyl-[acyl-carrier protein]_C27H51N2O9PRS -> H2O_H2O + trans-Hexadec-2-enoyl-[acyl-carrier protein]_C27H49N2O8PRS | cytosol | 4.2.1.61 | BLBBGE_037 | -
enoyl-[acyl-carrier-protein] reductase (NADH) (n-C16:0) | H+_H + Nicotinamide adenine dinucleotide - reduced_C21H27N7O14P2 + trans-Hexadec-2-enoyl-[acyl-carrier protein]_C27H49N2O8PRS -> Nicotinamide adenine dinucleotide_C21H26N7O14P2 + Palmitoyl-ACP (n-C16:0ACP)_C27H51N2O8PRS | cytosol | 1.3.1.9 | BLBBGE_346 | -
3-oxoacyl-[acyl-carrier-protein] reductase (n-C4:0) | Acetoacetyl-ACP_C15H25N2O9PRS + H+_H + Nicotinamide adenine dinucleotide phosphate - reduced_C21H26N7O17P3 <-> (3R)-3-Hydroxyacyl-[acyl-carrier protein]_C15H27N2O9PRS + Nicotinamide adenine dinucleotide phosphate_C21H25N7O17P3 | cytosol | 1.1.1.100 | BLBBGE_057 | -
3-hydroxyacyl-[acyl-carrier-protein] dehydratase (n-C4:0) | (3R)-3-Hydroxyacyl-[acyl-carrier protein]_C15H27N2O9PRS -> But-2-enoyl-[acyl-carrier protein]_C15H25N2O8PRS + H2O_H2O | cytosol | 4.2.1.58 | BLBBGE_037 | -
phospho-N-acetylmuramoyl-pentapeptide-transferase (meso-2,6-diaminopimelate) | Undecaprenyl phosphate_C55H89O4P + UDP-N-acetylmuramoyl-L-alanyl-D-glutamyl-meso-2,6-diaminopimeloyl-D-alanyl-D-alanine_C41H61N9O28P2 -> Undecaprenyl-diphospho-N-acetylmuramoyl-L-alanyl-D-glutamyl-meso-2,6-diaminopimeloyl-D-alanyl-D-alanine_C87H139N7O23P2 + UMP_C9H11N2O9P | cytosol | 2.7.8.13 | BLBBGE_389 | -
UDP-N-acetylglucosamine-N-acetylmuramyl-(pentapeptide)pyrophosphoryl-undecaprenol N-acetylglucosamine transferase | UDP-N-acetyl-D-glucosamine_C17H25N3O17P2 + Undecaprenyl-diphospho-N-acetylmuramoyl-L-alanyl-D-glutamyl-meso-2,6-diaminopimeloyl-D-alanyl-D-alanine_C87H139N7O23P2 -> H+_H + Undecaprenyl-diphospho-N-acetylmuramoyl-(N-acetylglucosamine)-L-ala-D-glu-meso-2,6-diaminopimeloyl-D-ala-D-ala_C95H152N8O28P2 + UDP_C9H11N2O12P2 | cytosol | 2.4.1.227 | BLBBGE_386 | -
murein polymerizing transglycosylase | 2 Undecaprenyl-diphospho-N-acetylmuramoyl-(N-acetylglucosamine)-L-ala-D-glu-meso-2,6-diaminopimeloyl-D-ala-D-ala_C95H152N8O28P2 -> 2 H+_H + 2 Undecaprenyl diphosphate_C55H89O7P2 + two linked disacharide pentapeptide murein units (uncrosslinked, middle of chain)_C80H124N16O42 | cytosol | 2.4.1.129 | BLBBGE_284 | -
murein crosslinking transpeptidase | two linked disacharide pentapeptide murein units (uncrosslinked, middle of chain)_C80H124N16O42 -> D-Alanine_C3H7NO2 + two linked disacharide pentapeptide murein units (uncrosslinked, middle of chain)_C77H117N15O40 | cytosol | 3.4.16.4 | BLBBGE_391 | -
D-alanine-D-alanine ligase (reversible) | 2 D-Alanine_C3H7NO2 + ATP_C10H12N5O13P3 -> ADP_C10H12N5O10P2 + D-Alanyl-D-alanine_C6H12N2O3 + H+_H + Phosphate_HO4P | cytosol | 6.3.2.4 | BLBBGE_126 | -
UDP-N-acetylmuramoyl-L-alanyl-D-glutamyl-meso-2,6-diaminopimeloyl-D-alanyl-D-alanine synthetase | D-Alanyl-D-alanine_C6H12N2O3 + ATP_C10H12N5O13P3 + UDP-N-acetylmuramoyl-L-alanyl-D-gamma-glutamyl-meso-2,6-diaminopimelate_C35H51N7O26P2 -> ADP_C10H12N5O10P2 + H+_H + Phosphate_HO4P + UDP-N-acetylmuramoyl-L-alanyl-D-glutamyl-meso-2,6-diaminopimeloyl-D-alanyl-D-alanine_C41H61N9O28P2 | cytosol | 6.3.2.10 | BLBBGE_100 | -
UDP-N-acetylmuramoyl-L-alanyl-D-glutamate synthetase | ATP_C10H12N5O13P3 + D-Glutamate_C5H8NO4 + UDP-N-acetylmuramoyl-L-alanine_C23H33N4O20P2 -> ADP_C10H12N5O10P2 + H+_H + Phosphate_HO4P + UDP-N-acetylmuramoyl-L-alanyl-D-glutamate_C28H39N5O23P2 | cytosol | 6.3.2.9 | BLBBGE_388 | -
UDP-N-acetylmuramoyl-L-alanyl-D-glutamyl-meso-2,6-diaminopimelate synthetase | meso-2,6-Diaminoheptanedioate_C7H14N2O4 + ATP_C10H12N5O13P3 + UDP-N-acetylmuramoyl-L-alanyl-D-glutamate_C28H39N5O23P2 -> ADP_C10H12N5O10P2 + H+_H + Phosphate_HO4P + UDP-N-acetylmuramoyl-L-alanyl-D-gamma-glutamyl-meso-2,6-diaminopimelate_C35H51N7O26P2 | cytosol | 6.3.2.13 | BLBBGE_390 | -
glutamine-fructose-6-phosphate transaminase | D-Fructose 6-phosphate_C6H11O9P + L-Glutamine_C5H10N2O3 -> D-Glucosamine 6-phosphate_C6H13NO8P + L-Glutamate_C5H8NO4 | cytosol | 2.6.1.16 | BLBBGE_289 | -
phosphoglucosamine mutase | D-Glucosamine 1-phosphate_C6H13NO8P <-> D-Glucosamine 6-phosphate_C6H13NO8P | cytosol | 5.4.2.10 | BLBBGE_157 | -
glutamate racemase | D-Glutamate_C5H8NO4 <-> L-Glutamate_C5H8NO4 | cytosol | 5.1.1.3 | BLBBGE_411 | -
mevalonate kinase | ATP_C10H12N5O13P3 + (R)-mevalonate_C6H11O4 -> ADP_C10H12N5O10P2 + Mevalonate-5-phosphate_C6H10O7P + H+_H | cytosol | 2.7.1.36 | BLBBGE_085 | -
phosphomevalonate kinase | Mevalonate-5-phosphate_C6H10O7P + ATP_C10H12N5O13P3 -> (R)-5-Diphosphomevalonate_C6H10O10P2 + ADP_C10H12N5O10P2 | cytosol | 2.7.4.2 | - | -
diphosphomevalonate decarboxylase | (R)-5-Diphosphomevalonate_C6H10O10P2 + ATP_C10H12N5O13P3 -> ADP_C10H12N5O10P2 + CO2_CO2 + Isopentenyl diphosphate_C5H9O7P2 + Phosphate_HO4P | cytosol | 4.1.1.33 | BLBBGE_357 | -

Subsystem: Cell Envelope Biosynthesis